Relations of Homo sapiens UPF2 in Comparative Toxicogenomics Database, through Pathway Commons
This database curates links between chemicals and genes. Its gene-to-gene pairs are inferred by rule, often only because both genes are linked to the same chemical, so the cited papers may not show a direct effect.

UPF2 is affected by 17beta-estradiol [PMID 22574217]; 2,4,6-tribromophenol [PMID 31675489]; 2,4-dibromophenyl 2,4,6-tribromophenyl ether [PMID 31675489]; 2-methylcholine [PMID 21179406]; 3,3',5,5'-tetrabromobisphenol A [PMID 31675489]; 4,4'-sulfonyldiphenol [PMID 31601247]; Arsenic Trioxide [PMID 20458559]; FR900359 [PMID 37730182]; Resveratrol [PMID 23557933]; Zinc deficiency [PMID 18593933]; aflatoxin B1 [PMID 30157460]; benzo[a]pyrene [PMID 30157460]; benzo[a]pyrene diol epoxide I [PMID 19150397]; benzo[e]pyrene [PMID 30157460]; bisphenol A [PMID 26063408, 31675489, 36572933]; butan-1-ol [PMID 29432896]; crocidolite asbestos [PMID 29523930]; cytochalasin D [PMID 28743738]; deoxynivalenol [PMID 31863870]; dicrotophos [PMID 28302478]; doxorubicin [PMID 29803840]; fulvestrant [PMID 31601247]; hydrogen peroxide [PMID 20044591]; ivermectin [PMID 32959892]; jaspamide [PMID 28743738].
UPF2 is affected by leflunomide [PMID 28988120]; methapyrilene [PMID 30157460]; perfluorooctane-1-sulfonic acid [PMID 27153767]; ribonucleotide; sunitinib [PMID 31533062].
UPF2 is in a complex with ACTG1.